LATS1 (Homo sapiens): relations recorded in PhosphoSitePlus

LATS1 changes the state of MTF1 [PMID 24719451, 27251275, 35027733]; YAP1 [PMID 12535517, 15302935, 16674116, 18158288, 18220336, 18452278 and 213 more].
LATS1 controls phosphorylation of AMOT [PMID 24101513, 24106267, 24225952, 28464980, 29317530]; CDC26 [PMID 25723520]; INCENP [PMID 12925766, 16565220, 18669648, 18691976, 18767990, 20097925 and 15 more]; KIF23 [PMID 17081983, 19351860, 20363803, 21406692, 21659604, 22067460 and 6 more]; MAP3K11 [PMID 25204656, 33875576]; MTF1 [PMID 24719451, 27251275, 35027733]; PRPS1 [PMID 34465890]; PRPS2 [PMID 34465890]; RAF1 [PMID 8321321, 8349614, 8637718, 9091312, 9933647, 10801873 and 61 more]; RPTOR [PMID 32015438]; SASH1 [PMID 18212344, 19351860, 19362540, 19664994, 20393185, 21659604 and 16 more]; SNAI2 [PMID 35859006]; WWTR1 [PMID 18227151, 19648646, 20412773, 20594350, 20736484, 20815410 and 32 more]; YAP1 [PMID 12535517, 15302935, 16674116, 18158288, 18220336, 18452278 and 212 more].
LATS1 has its phosphorylation controlled by CDK1 [PMID 12372621, 15688006, 18691976, 19276368, 19369195, 20097925 and 10 more]; MAP4K2 [PMID 15688006, 18328708, 24362629, 25195862, 25751139, 25751140 and 21 more]; MAP4K4 [PMID 15688006, 18328708, 24362629, 25195862, 25751139, 25751140 and 21 more]; MINK1 [PMID 15688006, 18328708, 24362629, 25195862, 25751139, 25751140 and 21 more]; NUAK1 [PMID 15144186, 18669648, 18691976, 19369195, 19413330, 19651622 and 21 more]; NUAK2 [PMID 15144186, 18669648, 18691976, 19369195, 19413330, 19651622 and 21 more]; STK3 [PMID 9545236, 11278283, 15688006, 18328708, 21666719, 22389451 and 40 more]; STK4 [PMID 9545236, 11278283, 15688006, 18328708, 24362629, 25195862 and 23 more]; TAOK1 [PMID 15688006, 18328708, 24362629, 25195862, 25751139, 25751140 and 21 more].